Diglucosyl-diacylglycerol biosynthesis in Bacillus cereus (strain Q1)

Class: Glycolipid metabolism

Member: Processive diacylglycerol beta-glucosyltransferase, gene ugtP (BCQ_0539), UniProt B9J2U2, EC 2.4.1.315
  a 1,2-diacyl-3-O-(beta-D-glucopyranosyl)-sn-glycerol + UDP-alpha-D-glucose = a 1,2-diacyl-3-O-(beta-D-Glc-(1->6)-beta-D-Glc)-sn-glycerol + UDP + H(+) [RHEA:39031]
  a 1,2-diacyl-3-O-(beta-D-Glc-(1->6)-beta-D-Glc)-sn-glycerol + UDP-alpha-D-glucose = a 1,2-diacyl-3-O-(beta-D-Glc-(1->6)-beta-D-Glc-(1->6)-beta-D-Glc)-sn-glycerol + UDP + H(+) [RHEA:39027]
  a 1,2-diacyl-sn-glycerol + UDP-alpha-D-glucose = a 1,2-diacyl-3-O-(beta-D-glucopyranosyl)-sn-glycerol + UDP + H(+) [RHEA:17285]
  Location: Cell membrane
  Function: Processive glucosyltransferase involved in the biosynthesis of both the bilayer- and non-bilayer-forming membrane glucolipids. Is able to successively transfer up to three glucosyl residues to diacylglycerol (DAG), thereby catalyzing the formation of beta-monoglucosyl-DAG (3-O-(beta-D-glucopyranosyl)-1,2-diacyl-sn-glycerol), beta-diglucosyl-DAG (3-O-(beta-D-glucopyranosyl-beta-(1->6)-D-glucopyranosyl)-1,2-diacyl-sn-glycerol) and beta-triglucosyl-DAG (3-O-(beta-D-glucopyranosyl-beta-(1->6)-D-glucopyranosyl-beta-(1->6)-D-glucopyranosyl)-1,2-diacyl-sn-glycerol). Beta-diglucosyl-DAG is the predominant glycolipid found in Bacillales and is also used as a membrane anchor for lipoteichoic acid (LTA).
  Evidence for the pathway: by sequence model
